Drug metabolism - cytochrome P450 (pathway)

ModelSEED model template for Gram-negative bacteria, version 7. Each reaction is followed by the functional roles that bring it into a model.

UDPglucuronate + Codeine <=> UDP + Codeine-6-glucuronide (rxn11789; conditional)
UDPglucuronate + Morphine <=> UDP + Morphine-3-glucuronide (rxn11790; conditional)
UDPglucuronate + Morphine <=> UDP + Morphine-6-glucuronide (rxn11791; conditional)
NADPH + O2 + Tamoxifen => H2O + NADP + Tamoxifen N-oxide (rxn11794; conditional)
NADPH + O2 + H+ + Tamoxifen => H2O + NADP + Hydroxytamoxifen (rxn11795; conditional)
NADPH + O2 + H+ + N-Desmethyltamoxifen => H2O + NADP + Endoxifen (rxn11798; conditional)
NADPH + O2 + H+ + Tamoxifen => H2O + NADP + alpha-Hydroxytamoxifen (rxn11799; conditional)
NADPH + O2 + H+ + N-Desmethyltamoxifen => H2O + NADP + alpha-Hydroxy-N-desmethyltamoxifen (rxn11802; conditional)
NADPH + O2 + H+ + Cyclophosphamide anhydrous => H2O + NADP + 4-Hydroxycyclophosphamide (rxn11803; conditional)
4-Hydroxycyclophosphamide <=> Aldophosphamide (rxn11806; gapfilling)
Aldophosphamide <=> H+ + Propenal + Phosphamide mustard (rxn11807; gapfilling)
NADPH + O2 + H+ + Ifosfamide => H2O + NADP + 4-Hydroxyifosfamide (rxn11813; conditional)
4-Hydroxyifosfamide <=> Aldoifosfamide (rxn11816; gapfilling)
Aldoifosfamide <=> H+ + Propenal + Isophosphamide mustard (rxn11817; gapfilling)
NADPH + O2 + H+ + Lidocaine => H2O + NADP + 3-Hydroxylidocaine (rxn11822; conditional)
H2O + Lidocaine <=> H+ + 2,6-DMA + N,N-Diethylglycine (rxn11828; conditional)
H2O + Monoethylglycinexylidide <=> H+ + 2,6-DMA + N-Ethylglycine (rxn12033; conditional)
NADPH + O2 + H+ + Felbamate => H2O + NADP + p-Hydroxyfelbamate (rxn11831; conditional)
NADPH + O2 + H+ + Felbamate => H2O + NADP + 2-Hydroxyfelbamate (rxn11832; conditional)
3-Carbamoyl-2-phenylpropionaldehyde <=> 4-Hydroxy-5-phenyltetrahydro-1,3-oxazin-2-one (rxn11837; gapfilling)
H2O + NAD + 3-Carbamoyl-2-phenylpropionaldehyde <=> NADH + 2 H+ + 3-Carbamoyl-2-phenylpropionic acid (rxn11835; conditional)
H2O + 5-Phenyl-1,3-oxazinane-2,4-dione <=> H+ + 3-Carbamoyl-2-phenylpropionic acid (rxn12037; gapfilling)
NAD + 4-Hydroxy-5-phenyltetrahydro-1,3-oxazin-2-one <=> NADH + H+ + 5-Phenyl-1,3-oxazinane-2,4-dione (rxn11838; conditional)
NADPH + O2 + H+ + Carbamazepine => H2O + NADP + Carbamazepine epoxide (rxn11840; conditional)
NADPH + O2 + H+ + Carbamazepine => H2O + NADP + 3-Hydroxycarbamazepine (rxn11841; conditional)
H2O + Carbamazepine epoxide <=> Dihydroxycarbazepine (rxn11842; conditional)
NADPH + O2 + H+ + Valproic acid => H2O + NADP + 4-OH-VPA (rxn11852; conditional)
NADPH + O2 + H+ + Valproic acid => H2O + NADP + 5-OH-VPA (rxn11853; conditional)
NADPH + O2 + H+ + Valproic acid => H2O + NADP + 3-OH-VPA (rxn11854; conditional)
H2O + O2 + Didemethylcitalopram => NH3 + H2O2 + Citalopram aldehyde (rxn11875; conditional)
H2O + O2 + Citalopram aldehyde => H2O2 + H+ + Citalopram propionic acid (rxn11876; conditional)
H2O + H+ + Felbamate => CO2 + NH3 + 2-Phenyl-1,3-propanediol monocarbamate (rxn12035; gapfilling)
NAD + 2-Phenyl-1,3-propanediol monocarbamate <=> NADH + H+ + 3-Carbamoyl-2-phenylpropionaldehyde (rxn11834; conditional)
H2O + O2 + Citalopram => H2O2 + (CH3)2NH + Citalopram aldehyde (rxn12038; conditional)
H2O + O2 + Demethylcitalopram => H2O2 + Methanamine + Citalopram aldehyde (rxn12039; conditional)
GSH + Aldophosphamide <=> H2O + 4-Glutathionyl cyclophosphamide (rxn11808; conditional)
NADH + H+ + Aldophosphamide <=> NAD + Alcophosphamide (rxn11809; conditional)
H2O + NAD + Aldophosphamide <=> NADH + 2 H+ + Carboxyphosphamide (rxn11810; conditional)
H2O + NADP + Aldophosphamide <=> NADPH + 2 H+ + Carboxyphosphamide (rxn11811; conditional)